Pathway: L-histidine degradation into L-glutamate
Organism: Brucella abortus (strain 2308)

Class: Amino-acid degradation

Sub-pathway: N-formimidoyl-L-glutamate from L-histidine
Step 1 of 3: Histidine ammonia-lyase, gene hutH (BAB2_0305), UniProt Q2YIL6, EC 4.3.1.3
  L-histidine = trans-urocanate + NH4(+) [RHEA:21232]
  Location: Cytoplasm
  Evidence for the pathway: by sequence model
Step 2 of 3: Urocanate hydratase, gene hutU (BAB2_0303), UniProt Q2YIL8, EC 4.2.1.49
  4-imidazolone-5-propanoate = trans-urocanate + H2O [RHEA:13101]
  Cofactors: NAD(+)
  Location: Cytoplasm
  Evidence for the pathway: by sequence model
Step 3 of 3: Imidazolonepropionase, gene hutI (BAB2_0306), UniProt Q2YIL5, EC 3.5.2.7
  4-imidazolone-5-propanoate + H2O = N-formimidoyl-L-glutamate [RHEA:23660]
  Cofactors: Zn(2+), Fe(3+)
  Location: Cytoplasm
  Function: Catalyzes the hydrolytic cleavage of the carbon-nitrogen bond in imidazolone-5-propanoate to yield N-formimidoyl-L-glutamate. It is the third step in the universal histidine degradation pathway.
  Evidence for the pathway: by sequence model
